# 1-Aminocyclopentanecarboxylate
KEGG compound C03969
Also called: 1-Aminocyclopentanecarboxylic acid; Cycloleucine

Properties
- Formula: C6H11NO2
- Exact mass: 129.0790
- Mol weight: 129.16

Cross-references
- CAS: 52-52-8
- PubChem: 6689
- ChEBI: 40547
- PDB-CCD: AC5[PDBj]
- NIKKAJI: J4.131I
